A lipid-related gene of Homo sapiens (LIPID MAPS Proteome Database).

Similarity: Contains 1 C2 domain.
KEGG pathways: Inflammatory mediator regulation of TRP channels; Oxytocin signaling pathway; Platelet activation; Ras signaling pathway
GO function: phospholipase activity (IEA)
GO process: phospholipid catabolic process (IEA)
Domains: Acyl transferase/acyl hydrolase/lysophospholipase; C2 domain; Lysophospholipase, catalytic domain

Together, these records describe PLA2G4F, phospholipase A2, group IVF (Homo sapiens).